Sulfate-sulfur assimilation
KEGG module M00616
Class: Signature modules > Module set > Metabolic capacity

Required orthologs, block by block:
Step 1: complex of [sulfate/thiosulfate transport system substrate-binding protein (cysP, K02048) or sulfate/thiosulfate transport system substrate-binding protein (sbp, K23163)] + sulfate/thiosulfate transport system permease protein (cysU, K02046) + sulfate/thiosulfate transport system permease protein (cysW, K02047) + sulfate/thiosulfate transport system ATP-binding protein (cysA, K02045) Genes: E. coli cysP, sbp, cysU, cysW, cysA.
Step 2: Assimilatory sulfate reduction, sulfate => H2S (M00176)

Logical definition:
(K02048,K23163)+K02046+K02047+K02045 M00176

Organisms with the complete set:
2039 genomes: Bacteria 2033, Other 5, Plants 1
Including Escherichia coli K-12 MG1655
